alpha-Linolenic acid metabolism (pathway)

ModelSEED model template for microbial. Each reaction is followed by the functional roles that bring it into a model.

NADP + OPC-8:0 <=> NADPH + H+ + 12-OPDA (rxn02441; conditional)
S-Adenosyl-L-methionine + Jasmonate <=> S-Adenosyl-homocysteine + Methyl jasmonate (rxn04012; conditional)
O2 + Linolenate <=> 9(S)-HPOT (rxn07654; conditional)
  requires: linoleate 13S-lipoxygenase (EC 1.13.11.12)
9(S)-HPOT <=> H2O + 9,10-EOT (rxn07655; conditional)
9,10-EOT <=> 10-OPDA (rxn07656; gapfilling)
O2 + Linolenate <=> 13(S)-HPOT (rxn07659; conditional)
  requires: linoleate 13S-lipoxygenase (EC 1.13.11.12)
13(S)-HPOT <=> H2O + 12,13(S)-EOT (rxn07653; conditional)
12,13(S)-EOT <=> 12-OPDA (rxn02442; conditional)
ATP + CoA + OPC-8:0 <=> PPi + AMP + OPC8-CoA (rxn07677; conditional)
3-Hydroxy-OPC8-CoA <=> H2O + trans-2-Enoyl-OPC8-CoA (rxn07679; conditional)
FAD + OPC8-CoA <=> FADH2 + trans-2-Enoyl-OPC8-CoA (rxn07678; conditional)
NAD + 3-Hydroxy-OPC8-CoA <=> NADH + H+ + 3-Oxo-OPC8-CoA (rxn07680; conditional)
  requires: long-chain-3-hydroxyacyl-CoA dehydrogenase (EC 1.1.1.211) OR 3-hydroxyacyl-CoA dehydrogenase (EC 1.1.1.35)
Acetyl-CoA + OPC6-CoA <=> CoA + 3-Oxo-OPC8-CoA (rxn07681; conditional)
3-Hydroxy-OPC6-CoA <=> H2O + trans-2-Enoyl-OPC6-CoA (rxn07683; conditional)
FAD + OPC6-CoA <=> FADH2 + trans-2-Enoyl-OPC6-CoA (rxn07682; conditional)
NAD + 3-Hydroxy-OPC6-CoA <=> NADH + H+ + 3-Oxo-OPC6-CoA (rxn07684; conditional)
  requires: long-chain-3-hydroxyacyl-CoA dehydrogenase (EC 1.1.1.211) OR 3-hydroxyacyl-CoA dehydrogenase (EC 1.1.1.35)
Acetyl-CoA + OPC4-CoA <=> CoA + 3-Oxo-OPC6-CoA (rxn07685; conditional)
3-Hydroxy-OPC4-CoA <=> H2O + trans-2-Enoyl-OPC4-CoA (rxn07687; conditional)
FAD + OPC4-CoA <=> FADH2 + trans-2-Enoyl-OPC4-CoA (rxn07686; conditional)
NAD + 3-Hydroxy-OPC4-CoA <=> NADH + H+ + 3-Oxo-OPC4-CoA (rxn07688; conditional)
  requires: long-chain-3-hydroxyacyl-CoA dehydrogenase (EC 1.1.1.211) OR 3-hydroxyacyl-CoA dehydrogenase (EC 1.1.1.35)
Acetyl-CoA + (+)-7-Isojasmonic acid CoA <=> CoA + 3-Oxo-OPC4-CoA (rxn07689; conditional)
H2O + (+)-7-Isojasmonic acid CoA <=> CoA + H+ + (+)-7-Isojasmonic acid (rxn07692; conditional)
9(S)-HPOT <=> H2O + Colnelenic acid (rxn07657; conditional)
9(S)-HPOT <=> 9-Oxononanoic acid + 3,6-Nonadienal (rxn07658; gapfilling)
13(S)-HPOT <=> 3-Hexenal + 12-Oxo-9(Z)-dodecenoic acid (rxn07660; gapfilling)
12-Oxo-9(Z)-dodecenoic acid <=> Traumatin (rxn07662; conditional)